# formaldehyde dehydrogenase
EC 1.2.1.46
Class: Oxidoreductases > Acting on the aldehyde or oxo group of donors > With NAD+ or NADP+ as acceptor
Systematic name: formaldehyde:NAD+ oxidoreductase
Also called: NAD+-linked formaldehyde dehydrogenase; NAD+-dependent formaldehyde dehydrogenase

## Reaction
formaldehyde + NAD+ + H2O = formate + NADH + 2 H+

## Reactions in KEGG
Formaldehyde + NAD+ + H2O <=> Formate + NADH + H+ (R00604)

## Substrates
formaldehyde; NAD+; H2O

## Products
formate; NADH; H+

## Pathways
Chloroalkane and chloroalkene degradation (map00625)
Methane metabolism (map00680)
Metabolic pathways (map01100)
Microbial metabolism in diverse environments (map01120)

## Orthologs
glutathione-independent formaldehyde dehydrogenase (fdhA, K00148)

## History
EC 1.2.1.46 created 1982

## References
Hohnloser W et al. Enzymological aspects of caffeine demethylation and formaldehyde oxidation by Pseudomonas putida C1. Hoppe Seylers Z Physiol Chem 361:1763-6 (1980) PMID:7461603
